Pathway: 7,8-dihydroneopterin triphosphate biosynthesis
Organism: Synechococcus sp. (strain ATCC 27144 / PCC 6301 / SAUG 1402/1) (Anacystis nidulans)

Class: Cofactor biosynthesis

Sub-pathway: 7,8-dihydroneopterin triphosphate from GTP
Step 1 of 1: GTP cyclohydrolase 1, gene folE (syc0054_d), UniProt Q5N623, EC 3.5.4.16
  GTP + H2O = 7,8-dihydroneopterin 3'-triphosphate + formate + H(+) [RHEA:17473]
  Evidence for the pathway: by sequence model
